A compound

Properties:
  Formula: C59H96O27
  Exact mass: 1236.6139
  Mol weight: 1237.37

Classification:
  Phytochemical compounds > Terpenoids > Triterpenoids (C30) > Others

This compound is Virgaureasaponin I.
KEGG compound C08989

Cross-references:
  CAS: 112515-98-7
  PubChem: 11181
  KNApSAcK: C00003559
  NIKKAJI: J825.442G
